Relations of Homo sapiens KIF14 in PhosphoSitePlus, through Pathway Commons

KIF14 has its phosphorylation controlled by NEK7 [PMID 21712546, 25159151, 28630147].